Text mining of the figure suggests these Homo sapiens genes: EGFR, RHOA, SLK

Caption: Regulatory mechanism of the Rho/ROCK pathway activated by angiotensin II (ANG II) in vascular smooth muscles cells (VSMCs, see text). EGFR, epidermal growth factor receptor; ADAM17, a disintegrin and metalloprotease 17; NO, nitric oxide; MLCK, myosin light chain kinase; PKG, protein kinase G; ERK, extracellular signal-regulatory kinase; ROCK, Rho-kinase.
Paper: Angiotensin II type-1 receptor regulates RhoA and Rho-kinase/ROCK activation via multiple mechanisms. Focus on “Angiotensin II induces RhoA activation through SHP2-dependent dephosphorylation of the RhoGAP p190A in vascular smooth muscle cells”. Keita Kimura, et al. Am J Physiol Cell Physiol. 2009 Nov;297(5):C1059-C1061. PMC2777399, F1
Pathway figure: Regulatory mechanism of the Rho/ROCK pathway activated by angiotensin II (ANG II) in vascular smooth muscles cells (VSMCs, see text)
